EBV infection impacts on cell death and survival pathways in GC B cells
Inhibition of Germinal Centre Apoptotic Programmes by Epstein-Barr Virus. Lindsay C. Spender, et al. Adv Hematol. 2011;2011:829525. PMC3202104, F2

EBV infection impacts on cell death and survival pathways in GC B cells. Interconnected signalling pathways regulate the apoptosis of GC B cells. Proapoptotic signals via B cell receptors and the canonical Smad pathway activated by the TGF-β receptor control the elimination of unwanted B cells by inducing intrinsic apoptosis. Intrinsic apoptosis is dependent on the activation of the proapoptotic BCL-2 family members BAX and BAK, permeabilisation of the mitochondrial membrane (ΔΨm) and release of proapoptotic factors resulting in the activation of the initiator caspase, caspase 9. An extrinsic apoptotic pathway occurs via the death receptor FAS. FAS stimulation results in the formation of the death-inducing signalling complex (DISC) comprised of FAS, the Fas-associated death domain (FADD), and pro-caspase 8. GC B cells, however, have a preformed DISC whose activation is inhibited by binding of the protein cFLIP. The cells are, therefore, dependent on continuous survival signals via CD40 for maintenance of cFLIP levels. CD40 signalling (along with other signals through BLyS (BAFF) and the BCR not shown on this diagram) also induces BCL-2 family members such as BFL-1 and BCL-XL which promote cell survival by inhibiting the intrinsic apoptosis pathway. EBV gene products target multiple points in the apoptosis pathways (shown in red). *In vitro studies of cell lines report the LMP-1-dependent upregulation of BCL-2, however, LMP-1 and BCL-2 expression levels do not correlate in primary tissue.

Possible Homo sapiens genes, matched automatically to the figure's text: BCR, CD40, FAS, FADD, SMAD4, SMAD2, BIK, BAX
